Pathogenesis of oral FIV infection
Pathogenesis of oral FIV infection. Craig Miller, et al. PLoS One. 2017;12(9):e0185138. PMC5608358, F8

Similar to the gastrointestinal tract, FIV exhibits a tropism for oral tissues, providing a pathway for circulating virus to extravasate and infect resting T-lymphocytes (rT) and dendritic cells (DC). (A) As documented in the intestinal mucosa, infection and depletion of resting mucosal lymphocytes in the oral mucosa may cause inflammation, damage mucosal barriers, and subsequent translocation of oral microbes; resulting in lymphocyte activation and recruitment to oral mucosal tissues. (B) Mucosal injury initiates a chronic cycle of immune activation and provides a renewable source for target cell infection by recruiting susceptible cells to the site of injury. Peripheral FIV-infected cells traffic to oral lymphoid tissue via lymphatics (C) or direct migration to tonsils (D) resulting in antigen presentation, T-lymphocyte activation (aT), and infection of resident leukocytes, establishing a reservoir of persistent FIV replication in latently infected T-lymphocytes (iT) in oral lymphoid tissues. (E) FIV infected cells are likely shed from oral mucosal sites into saliva, resulting in the presence of salivary proviral DNA. Cells within oral lymphoid tissues have enhanced FIV replicative activity, resulting in a higher ratio of FIV viral RNA to proviral DNA than noted in the peripheral circulation. (F) FIV RNA in saliva may be achieved by direct release of virus particles from infected cells into saliva via the intimate association of tonsillar lymphoid tissue with the oral mucosa. (G) While FIV specific IgG responses are detected in saliva, anti-FIV IgA antibodies are not specifically enhanced, allowing FIV virus and infected cells to persist in saliva at high levels.
